Bazzani2012 - Genome scale networks of P.falciparum and human hepatocyte (BioModels MODEL1206070000) (part 1 of 9)

Organism: Homo sapiens; Plasmodium falciparum
Publication: PMID 22937810
Annotated as: GO:0040008

Bazzani2012 - Genome scale networks of P.falciparum and human hepatocyte
This model is described in the article:
Network-based assessment of the selectivity of metabolic drug targets in Plasmodium falciparum with respect to human liver metabolism.
Bazzani S, Hoppe A, Holzhütter HG.
BMC Syst Biol. 2012 Aug 31;6(1):118. PMID: 2937810
Abstract:
ABSTRACT:
BACKGROUND: The search for new drug targets for antibiotics against Plasmodium falciparum, a major cause of human deaths, is a pressing scientific issue, as multiple resistance strains spread rapidly. Metabolic network-based analyses may help to identify those parasite's essential enzymes whose homologous counterparts in the human host cells are either absent, non-essential or relatively less essential. RESULTS:
Using the well-curated metabolic networks PlasmoNet of the parasite Plasmodium falciparum and HepatoNet1 of the human hepatocyte, the selectivity of 48 experimental antimalarial drug targets was analyzed. Applying in silico gene deletions, 24 of these drug targets were found to be perfectly selective, in that they were essential for the parasite but non-essential for the human cell. The selectivity of a subset of enzymes, that were essential in both models, was evaluated with the reduced fitness concept. It was, then, possible to quantify the reduction in functional fitness of the two networks under the progressive inhibition of the same enzymatic activity. Overall, this in silico analysis provided a selectivity ranking that was in line with numerous in vivo and in vitro observations. CONCLUSIONS:
Genome-scale models can be useful to depict and quantify the effects of enzymatic inhibitions on the impaired production of biomass components. From the perspective of a host-pathogen metabolic interaction, an estimation of the drug targets-induced consequences can be beneficial for the development of a selective anti-parasitic drug.

Compartments: food_vacuole (size 1); mitochondrion (size 1); cytosol_host (size 1); nucleus (size 1); apicoplast (size 1); endoplasmic_reticulum (size 1); cytosol (size 1); golgi (size 1)

Species
- H2O [cytosol]: symbol C00001_c; fixed
- H2O [mitochondrion]: symbol C00001_m; fixed
- H2O [nucleus]: symbol C00001_n; fixed
- H2O [endoplasmic_reticulum]: symbol C00001_er; fixed
- H2O [food_vacuole]: symbol C00001_v; fixed
- H2O [apicoplast]: symbol C00001_a; fixed
- ATP [cytosol_host]: symbol C00002_out; fixed
- ATP [cytosol]: symbol C00002_c
- ATP [mitochondrion]: symbol C00002_m
- ATP [nucleus]: symbol C00002_n
- ATP [apicoplast]: symbol C00002_a
- NAD+ [cytosol]: symbol C00003_c
- NAD+ [mitochondrion]: symbol C00003_m
- NAD+ [apicoplast]: symbol C00003_a
- NADH [cytosol]: symbol C00004_c
- NADH [mitochondrion]: symbol C00004_m
- NADH [apicoplast]: symbol C00004_a
- NADPH [cytosol]: symbol C00005_c
- NADPH [mitochondrion]: symbol C00005_m
- NADPH [apicoplast]: symbol C00005_a
- NADP+ [cytosol]: symbol C00006_c
- NADP+ [mitochondrion]: symbol C00006_m
- NADP+ [apicoplast]: symbol C00006_a
- Oxygen [cytosol]: symbol C00007_c; fixed
- Oxygen [mitochondrion]: symbol C00007_m; fixed
- Oxygen [endoplasmic_reticulum]: symbol C00007_er; fixed
- Oxygen [food_vacuole]: symbol C00007_v; fixed
- Oxygen [apicoplast]: symbol C00007_a; fixed
- ADP [cytosol_host]: symbol C00008_out; fixed
- ADP [cytosol]: symbol C00008_c
- ADP [mitochondrion]: symbol C00008_m
- ADP [nucleus]: symbol C00008_n
- ADP [apicoplast]: symbol C00008_a
- Orthophosphate [cytosol_host]: symbol C00009_out; fixed
- Orthophosphate [cytosol]: symbol C00009_c
- Orthophosphate [mitochondrion]: symbol C00009_m
- Orthophosphate [nucleus]: symbol C00009_n
- Orthophosphate [endoplasmic_reticulum]: symbol C00009_er
- Orthophosphate [apicoplast]: symbol C00009_a
- CoA [cytosol]: symbol C00010_c
- CoA [mitochondrion]: symbol C00010_m
- CoA [endoplasmic_reticulum]: symbol C00010_er
- CoA [apicoplast]: symbol C00010_a
- CO2 [cytosol]: symbol C00011_c; fixed
- CO2 [mitochondrion]: symbol C00011_m; fixed
- CO2 [apicoplast]: symbol C00011_a; fixed
- Peptide [cytosol]: symbol C00012_c
- Peptide [endoplasmic_reticulum]: symbol C00012_er
- Peptide [golgi]: symbol C00012_g
- Peptide [apicoplast]: symbol C00012_a
- Pyrophosphate [cytosol]: symbol C00013_c
- Pyrophosphate [mitochondrion]: symbol C00013_m
- Pyrophosphate [nucleus]: symbol C00013_n
- Pyrophosphate [apicoplast]: symbol C00013_a
- NH3 [cytosol_host]: symbol C00014_out; fixed
- NH3 [cytosol]: symbol C00014_c
- NH3 [mitochondrion]: symbol C00014_m
- NH3 [apicoplast]: symbol C00014_a
- UDP [cytosol]: symbol C00015_c
- UDP [mitochondrion]: symbol C00015_m
- UDP [nucleus]: symbol C00015_n
- UDP [endoplasmic_reticulum]: symbol C00015_er
- UDP [apicoplast]: symbol C00015_a
- FAD [cytosol]: symbol C00016_c
- FAD [mitochondrion]: symbol C00016_m
- Protein [cytosol_host]: symbol C00017_out; fixed
- Protein [cytosol]: symbol C00017_c
- Protein [mitochondrion]: symbol C00017_m
- Protein [food_vacuole]: symbol C00017_v
- Protein [endoplasmic_reticulum]: symbol C00017_er
- Protein [apicoplast]: symbol C00017_a
- Pyridoxal phosphate: symbol C00018_c; in cytosol
- S-Adenosyl-L-methionine [cytosol]: symbol C00019_c
- S-Adenosyl-L-methionine [mitochondrion]: symbol C00019_m
- S-Adenosyl-L-methionine [nucleus]: symbol C00019_n
- S-Adenosyl-L-methionine [apicoplast]: symbol C00019_a
- AMP [cytosol]: symbol C00020_c
- AMP [mitochondrion]: symbol C00020_m
- AMP [nucleus]: symbol C00020_n
- AMP [apicoplast]: symbol C00020_a
- S-Adenosyl-L-homocysteine [cytosol]: symbol C00021_c
- S-Adenosyl-L-homocysteine [mitochondrion]: symbol C00021_m
- S-Adenosyl-L-homocysteine [nucleus]: symbol C00021_n
- S-Adenosyl-L-homocysteine [golgi]: symbol C00021_g
- S-Adenosyl-L-homocysteine [food_vacuole]: symbol C00021_v
- S-Adenosyl-L-homocysteine [endoplasmic_reticulum]: symbol C00021_er
- S-Adenosyl-L-homocysteine [apicoplast]: symbol C00021_a
- Pyruvate [cytosol_host]: symbol C00022_out; fixed
- Pyruvate [cytosol]: symbol C00022_c
- Pyruvate [mitochondrion]: symbol C00022_m
- Pyruvate [apicoplast]: symbol C00022_a
- Acetyl-CoA [cytosol]: symbol C00024_c
- Acetyl-CoA [mitochondrion]: symbol C00024_m
- Acetyl-CoA [golgi]: symbol C00024_g
- Acetyl-CoA [endoplasmic_reticulum]: symbol C00024_er
- Acetyl-CoA [apicoplast]: symbol C00024_a
- L-Glutamate [cytosol_host]: symbol C00025_out; fixed
- L-Glutamate [cytosol]: symbol C00025_c
- L-Glutamate [mitochondrion]: symbol C00025_m
- L-Glutamate [food_vacuole]: symbol C00025_v
- L-Glutamate [apicoplast]: symbol C00025_a
- 2-Oxoglutarate [cytosol]: symbol C00026_c
- 2-Oxoglutarate [cytosol_host]: symbol C00026_out; fixed
- 2-Oxoglutarate [mitochondrion]: symbol C00026_m
- 2-Oxoglutarate [apicoplast]: symbol C00026_a
- H2O2 [cytosol]: symbol C00027_c
- H2O2 [mitochondrion]: symbol C00027_m
- H2O2 [food_vacuole]: symbol C00027_v
- H2O2 [apicoplast]: symbol C00027_a
- UDP-glucose [cytosol]: symbol C00029_c
- UDP-glucose [endoplasmic_reticulum]: symbol C00029_er
- D-Glucose [cytosol_host]: symbol C00031_out; fixed
- D-Glucose [cytosol]: symbol C00031_c
- Heme [cytosol]: symbol C00032_c
- Heme [mitochondrion]: symbol C00032_m
- Acetate: symbol C00033_c; in cytosol
- GDP [cytosol]: symbol C00035_c
- GDP [mitochondrion]: symbol C00035_m
- GDP [nucleus]: symbol C00035_n
- GDP [endoplasmic_reticulum]: symbol C00035_er
- GDP [apicoplast]: symbol C00035_a
- Oxaloacetate [cytosol]: symbol C00036_c
- Oxaloacetate [mitochondrion]: symbol C00036_m
- Glycine [cytosol_host]: symbol C00037_out; fixed
- Glycine [cytosol]: symbol C00037_c
- Glycine [mitochondrion]: symbol C00037_m
- Glycine [food_vacuole]: symbol C00037_v
- Glycine [apicoplast]: symbol C00037_a
- Zinc [cytosol]: symbol C00038_c
- Zinc [cytosol_host]: symbol C00038_out; fixed
- DNA [mitochondrion]: symbol C00039_m
- DNA [nucleus]: symbol C00039_n
- DNA [apicoplast]: symbol C00039_a
- Acyl-CoA [cytosol]: symbol C00040_c
- Acyl-CoA [mitochondrion]: symbol C00040_m
- Acyl-CoA [apicoplast]: symbol C00040_a
- L-Alanine [cytosol_host]: symbol C00041_out; fixed
- L-Alanine [cytosol]: symbol C00041_c
- L-Alanine [mitochondrion]: symbol C00041_m
- L-Alanine [food_vacuole]: symbol C00041_v
- L-Alanine [apicoplast]: symbol C00041_a
- Succinate: symbol C00042_m; in mitochondrion
- UDP-N-acetyl-D-glucosamine [cytosol]: symbol C00043_c
- UDP-N-acetyl-D-glucosamine [endoplasmic_reticulum]: symbol C00043_er
- UDP-N-acetyl-D-glucosamine [golgi]: symbol C00043_g
- GTP [cytosol]: symbol C00044_c
- GTP [mitochondrion]: symbol C00044_m
- GTP [nucleus]: symbol C00044_n
- GTP [apicoplast]: symbol C00044_a
- RNA [cytosol]: symbol C00046_c
- RNA [nucleus]: symbol C00046_n
- L-Lysine [cytosol_host]: symbol C00047_out; fixed
- L-Lysine [cytosol]: symbol C00047_c
- L-Lysine [mitochondrion]: symbol C00047_m
- L-Lysine [food_vacuole]: symbol C00047_v
- L-Lysine [apicoplast]: symbol C00047_a
- L-Aspartate [cytosol_host]: symbol C00049_out; fixed
- L-Aspartate [cytosol]: symbol C00049_c
- L-Aspartate [mitochondrion]: symbol C00049_m
- L-Aspartate [food_vacuole]: symbol C00049_v
- L-Aspartate [apicoplast]: symbol C00049_a
- Glutathione [cytosol]: symbol C00051_c
- Glutathione [mitochondrion]: symbol C00051_m
- Glutathione [apicoplast]: symbol C00051_a
- UDP-D-galactose [cytosol]: symbol C00052_c
- UDP-D-galactose [endoplasmic_reticulum]: symbol C00052_er
- UDP-D-galactose [golgi]: symbol C00052_g
- Adenosine 3',5'-bisphosphate: symbol C00054_a; in apicoplast
- CMP [cytosol]: symbol C00055_c
- CMP [mitochondrion]: symbol C00055_m
- CMP [nucleus]: symbol C00055_n
- CMP [apicoplast]: symbol C00055_a
- Formate [cytosol_host]: symbol C00058_out; fixed
- Formate [cytosol]: symbol C00058_c
- Formate [apicoplast]: symbol C00058_a
- Sulfate [cytosol]: symbol C00059_c
- Sulfate [cytosol_host]: symbol C00059_out; fixed
- FMN [cytosol]: symbol C00061_c
- FMN [apicoplast]: symbol C00061_a
- L-Arginine [cytosol_host]: symbol C00062_out; fixed
- L-Arginine [cytosol]: symbol C00062_c
- L-Arginine [mitochondrion]: symbol C00062_m
- L-Arginine [food_vacuole]: symbol C00062_v
- L-Arginine [apicoplast]: symbol C00062_a
- CTP [cytosol]: symbol C00063_c
- CTP [mitochondrion]: symbol C00063_m
- CTP [nucleus]: symbol C00063_n
- CTP [apicoplast]: symbol C00063_a
- L-Glutamine [cytosol_host]: symbol C00064_out; fixed
- L-Glutamine [cytosol]: symbol C00064_c
- L-Glutamine [mitochondrion]: symbol C00064_m
- L-Glutamine [food_vacuole]: symbol C00064_v
- L-Glutamine [apicoplast]: symbol C00064_a
- L-Serine [cytosol_host]: symbol C00065_out; fixed
- L-Serine [cytosol]: symbol C00065_c
- L-Serine [mitochondrion]: symbol C00065_m
- L-Serine [food_vacuole]: symbol C00065_v
- L-Serine [apicoplast]: symbol C00065_a
- Formaldehyde [cytosol]: symbol C00067_c
- Formaldehyde [mitochondrion]: symbol C00067_m
- Formaldehyde [apicoplast]: symbol C00067_a
- Thiamin diphosphate [cytosol]: symbol C00068_c
- Thiamin diphosphate [mitochondrion]: symbol C00068_m
- Thiamin diphosphate [apicoplast]: symbol C00068_a
- Copper [cytosol_host]: symbol C00070_out; fixed
- Copper [cytosol]: symbol C00070_c
- Copper [food_vacuole]: symbol C00070_v
- Copper [apicoplast]: symbol C00070_a
- Ascorbate [cytosol]: symbol C00072_c
- Ascorbate [mitochondrion]: symbol C00072_m
- L-Methionine [cytosol_host]: symbol C00073_out; fixed
- L-Methionine [cytosol]: symbol C00073_c
- L-Methionine [mitochondrion]: symbol C00073_m
- L-Methionine [food_vacuole]: symbol C00073_v
- L-Methionine [apicoplast]: symbol C00073_a
- Phosphoenolpyruvate [cytosol]: symbol C00074_c
- Phosphoenolpyruvate [apicoplast]: symbol C00074_a
- UTP [cytosol]: symbol C00075_c
- UTP [mitochondrion]: symbol C00075_m
- UTP [nucleus]: symbol C00075_n
- UTP [apicoplast]: symbol C00075_a
- Calcium [cytosol_host]: symbol C00076_out; fixed
- Calcium [cytosol]: symbol C00076_c
- Calcium [golgi]: symbol C00076_g
- Calcium [endoplasmic_reticulum]: symbol C00076_er
- Calcium [food_vacuole]: symbol C00076_v
- Calcium [apicoplast]: symbol C00076_a
- L-Ornithine [cytosol_host]: symbol C00077_out; fixed
- L-Ornithine [cytosol]: symbol C00077_c
- L-Ornithine [apicoplast]: symbol C00077_a
- L-Tryptophan [cytosol_host]: symbol C00078_out; fixed
- L-Tryptophan [cytosol]: symbol C00078_c
- L-Tryptophan [mitochondrion]: symbol C00078_m
- L-Tryptophan [food_vacuole]: symbol C00078_v
- L-Tryptophan [apicoplast]: symbol C00078_a
- L-Phenylalanine [cytosol_host]: symbol C00079_out; fixed
- L-Phenylalanine [cytosol]: symbol C00079_c
- L-Phenylalanine [mitochondrion]: symbol C00079_m
- L-Phenylalanine [food_vacuole]: symbol C00079_v
- L-Phenylalanine [apicoplast]: symbol C00079_a
- H+ [cytosol_host]: symbol C00080_out; fixed
- H+ [cytosol]: symbol C00080_c
- H+ [mitochondrion]: symbol C00080_m
- H+ [endoplasmic_reticulum]: symbol C00080_er
- H+ [food_vacuole]: symbol C00080_v
- H+ [apicoplast]: symbol C00080_a
- ITP [cytosol]: symbol C00081_c
- ITP [mitochondrion]: symbol C00081_m
- ITP [apicoplast]: symbol C00081_a
- L-Tyrosine [cytosol_host]: symbol C00082_out; fixed
- L-Tyrosine [cytosol]: symbol C00082_c
- L-Tyrosine [mitochondrion]: symbol C00082_m
- L-Tyrosine [food_vacuole]: symbol C00082_v
- L-Tyrosine [apicoplast]: symbol C00082_a
- Malonyl-CoA: symbol C00083_a; in apicoplast
- Acetaldehyde: symbol C00084_c; in cytosol
- D-Fructose 6-phosphate [cytosol]: symbol C00085_c
- D-Fructose 6-phosphate [apicoplast]: symbol C00085_a
- Urea: symbol C00086_c; in cytosol
- Sulfur [mitochondrion]: symbol C00087_m
- Sulfur [apicoplast]: symbol C00087_a
- Nitrite [cytosol_host]: symbol C00088_out; fixed
- Nitrite [cytosol]: symbol C00088_c
- Nitrite [mitochondrion]: symbol C00088_m
- Succinyl-CoA [cytosol]: symbol C00091_c
- Succinyl-CoA [mitochondrion]: symbol C00091_m
- Succinyl-CoA [apicoplast]: symbol C00091_a
- D-Glucose 6-phosphate: symbol C00092_c; in cytosol
- sn-Glycerol 3-phosphate [cytosol]: symbol C00093_c
- sn-Glycerol 3-phosphate [cytosol_host]: symbol C00093_out; fixed
- sn-Glycerol 3-phosphate [mitochondrion]: symbol C00093_m
- sn-Glycerol 3-phosphate [apicoplast]: symbol C00093_a
- Sulfite [cytosol_host]: symbol C00094_out; fixed
- Sulfite [cytosol]: symbol C00094_c
- Sulfite [mitochondrion]: symbol C00094_m
- Sulfite [apicoplast]: symbol C00094_a
- D-Fructose [cytosol_host]: symbol C00095_out; fixed
- D-Fructose [cytosol]: symbol C00095_c
- GDP-mannose [cytosol]: symbol C00096_c
- GDP-mannose [golgi]: symbol C00096_g
- GDP-mannose [endoplasmic_reticulum]: symbol C00096_er
- L-Cysteine [cytosol_host]: symbol C00097_out; fixed
- L-Cysteine [cytosol]: symbol C00097_c
- L-Cysteine [mitochondrion]: symbol C00097_m
- L-Cysteine [food_vacuole]: symbol C00097_v
- L-Cysteine [apicoplast]: symbol C00097_a
- beta-Alanine: symbol C00099_c; in cytosol
- Propanoyl-CoA [cytosol]: symbol C00100_c
- Propanoyl-CoA [apicoplast]: symbol C00100_a
- Tetrahydrofolate [cytosol]: symbol C00101_c
- Tetrahydrofolate [mitochondrion]: symbol C00101_m
- D-Glucose 1-phosphate: symbol C00103_c; in cytosol
- IDP [cytosol]: symbol C00104_c
- IDP [mitochondrion]: symbol C00104_m
- IDP [endoplasmic_reticulum]: symbol C00104_er
- IDP [apicoplast]: symbol C00104_a
- UMP [cytosol]: symbol C00105_c
- UMP [mitochondrion]: symbol C00105_m
- UMP [nucleus]: symbol C00105_n
- UMP [golgi]: symbol C00105_g
- UMP [endoplasmic_reticulum]: symbol C00105_er
- UMP [apicoplast]: symbol C00105_a
- Uracil [cytosol]: symbol C00106_c
- Uracil [cytosol_host]: symbol C00106_out; fixed
- Uracil [mitochondrion]: symbol C00106_m
- Uracil [apicoplast]: symbol C00106_a
- Dipeptide [cytosol]: symbol C00107_c
- Dipeptide [food_vacuole]: symbol C00107_v
- Dipeptide [endoplasmic_reticulum]: symbol C00107_er
- Dipeptide [golgi]: symbol C00107_g
- Dipeptide [apicoplast]: symbol C00107_a
- 2-Oxobutanoate: symbol C00109_c; in cytosol
- Dolichyl phosphate [cytosol]: symbol C00110_c
- Dolichyl phosphate [endoplasmic_reticulum]: symbol C00110_er
- Dolichyl phosphate [apicoplast]: symbol C00110_a
- Glycerone phosphate [cytosol]: symbol C00111_c
- Glycerone phosphate [mitochondrion]: symbol C00111_m
- Glycerone phosphate [cytosol_host]: symbol C00111_out; fixed
- Glycerone phosphate [apicoplast]: symbol C00111_a
- CDP [cytosol]: symbol C00112_c
- CDP [mitochondrion]: symbol C00112_m
- CDP [nucleus]: symbol C00112_n
- CDP [apicoplast]: symbol C00112_a
- Choline [cytosol_host]: symbol C00114_out; fixed
- Choline [cytosol]: symbol C00114_c
- Glycerol [cytosol_host]: symbol C00116_out; fixed
- Glycerol [cytosol]: symbol C00116_c
- Glycerol [mitochondrion]: symbol C00116_m
- D-Ribose 5-phosphate [cytosol]: symbol C00117_c
- D-Ribose 5-phosphate [mitochondrion]: symbol C00117_m
- D-Ribose 5-phosphate [cytosol_host]: symbol C00117_out; fixed
- D-Ribose 5-phosphate [apicoplast]: symbol C00117_a
- (2R)-2-Hydroxy-3-(phosphonooxy)-propanal [cytosol]: symbol C00118_c
- (2R)-2-Hydroxy-3-(phosphonooxy)-propanal [mitochondrion]: symbol C00118_m
- (2R)-2-Hydroxy-3-(phosphonooxy)-propanal [apicoplast]: symbol C00118_a
- 5-Phospho-alpha-D-ribose 1-diphosphate [cytosol]: symbol C00119_c
- 5-Phospho-alpha-D-ribose 1-diphosphate [apicoplast]: symbol C00119_a
- Biotin [cytosol]: symbol C00120_c
- Biotin [cytosol_host]: symbol C00120_out; fixed
- Fumarate [cytosol]: symbol C00122_c
- Fumarate [cytosol_host]: symbol C00122_out; fixed
- Fumarate [mitochondrion]: symbol C00122_m
- L-Leucine [cytosol_host]: symbol C00123_out; fixed
- L-Leucine [cytosol]: symbol C00123_c
- L-Leucine [mitochondrion]: symbol C00123_m
- L-Leucine [food_vacuole]: symbol C00123_v
- L-Leucine [apicoplast]: symbol C00123_a
- D-Galactose [cytosol]: symbol C00124_c
- D-Galactose [apicoplast]: symbol C00124_a
- Ferricytochrome c: symbol C00125_c; in cytosol
- Ferrocytochrome c: symbol C00126_c; in cytosol
- Glutathione disulfide [cytosol_host]: symbol C00127_out; fixed
- Glutathione disulfide [cytosol]: symbol C00127_c
- Glutathione disulfide [mitochondrion]: symbol C00127_m
- Glutathione disulfide [apicoplast]: symbol C00127_a
- Isopentenyl diphosphate [cytosol]: symbol C00129_c
- Isopentenyl diphosphate [mitochondrion]: symbol C00129_m
- Isopentenyl diphosphate [apicoplast]: symbol C00129_a
- IMP [cytosol]: symbol C00130_c
- IMP [endoplasmic_reticulum]: symbol C00130_er
- IMP [apicoplast]: symbol C00130_a
- dATP [cytosol]: symbol C00131_c
- dATP [mitochondrion]: symbol C00131_m
- dATP [nucleus]: symbol C00131_n
- dATP [apicoplast]: symbol C00131_a
- Methanol [mitochondrion]: symbol C00132_m
- Methanol [apicoplast]: symbol C00132_a
- Putrescine [cytosol_host]: symbol C00134_out; fixed
- Putrescine [cytosol]: symbol C00134_c
- L-Histidine [cytosol_host]: symbol C00135_out; fixed
- L-Histidine [cytosol]: symbol C00135_c
- L-Histidine [mitochondrion]: symbol C00135_m
- L-Histidine [food_vacuole]: symbol C00135_v
- L-Histidine [apicoplast]: symbol C00135_a
- Butanoyl-CoA: symbol C00136_c; in cytosol
- myo-Inositol: symbol C00137_c; in cytosol
- Reduced ferredoxin [cytosol]: symbol C00138_c
- Reduced ferredoxin [mitochondrion]: symbol C00138_m
- Reduced ferredoxin [endoplasmic_reticulum]: symbol C00138_er
- Reduced ferredoxin [apicoplast]: symbol C00138_a
- Oxidized ferredoxin [cytosol]: symbol C00139_c
- Oxidized ferredoxin [mitochondrion]: symbol C00139_m
- Oxidized ferredoxin [endoplasmic_reticulum]: symbol C00139_er
- Oxidized ferredoxin [apicoplast]: symbol C00139_a
- N-Acetyl-D-glucosamine [cytosol]: symbol C00140_c
- N-Acetyl-D-glucosamine [apicoplast]: symbol C00140_a
- 3-Methyl-2-oxobutanoic acid: symbol C00141_m; in mitochondrion
- 5,10-Methylenetetrahydrofolate [cytosol]: symbol C00143_c
- 5,10-Methylenetetrahydrofolate [mitochondrion]: symbol C00143_m
- GMP [cytosol]: symbol C00144_c
- GMP [mitochondrion]: symbol C00144_m
- GMP [nucleus]: symbol C00144_n
- GMP [golgi]: symbol C00144_g
- GMP [endoplasmic_reticulum]: symbol C00144_er
- GMP [apicoplast]: symbol C00144_a
- Adenine [cytosol]: symbol C00147_c
- Adenine [cytosol_host]: symbol C00147_out; fixed
- L-Proline [cytosol_host]: symbol C00148_out; fixed
- L-Proline [cytosol]: symbol C00148_c
- L-Proline [mitochondrion]: symbol C00148_m
- L-Proline [food_vacuole]: symbol C00148_v
- L-Proline [apicoplast]: symbol C00148_a
- (S)-Malate [cytosol]: symbol C00149_c
- (S)-Malate [cytosol_host]: symbol C00149_out; fixed
- (S)-Malate [mitochondrion]: symbol C00149_m
- L-Asparagine [cytosol_host]: symbol C00152_out; fixed
- L-Asparagine [cytosol]: symbol C00152_c
- L-Asparagine [mitochondrion]: symbol C00152_m
- L-Asparagine [food_vacuole]: symbol C00152_v
- L-Asparagine [apicoplast]: symbol C00152_a
- Nicotinamide [cytosol_host]: symbol C00153_out; fixed
- Nicotinamide [cytosol]: symbol C00153_c
- Palmitoyl-CoA [cytosol]: symbol C00154_c
- Palmitoyl-CoA [endoplasmic_reticulum]: symbol C00154_er
- Palmitoyl-CoA [apicoplast]: symbol C00154_a
- L-Homocysteine [cytosol_host]: symbol C00155_out; fixed
- L-Homocysteine [cytosol]: symbol C00155_c
- 4-Hydroxybenzoate [cytosol]: symbol C00156_c
- 4-Hydroxybenzoate [mitochondrion]: symbol C00156_m
- Phosphatidylcholine [cytosol_host]: symbol C00157_out; fixed
- Phosphatidylcholine [cytosol]: symbol C00157_c
- Phosphatidylcholine [apicoplast]: symbol C00157_a
- Citrate: symbol C00158_m; in mitochondrion
- D-Mannose: symbol C00159_c; in cytosol
- Fatty acid [cytosol]: symbol C00162_c
- Fatty acid [mitochondrion]: symbol C00162_m
- Fatty acid [apicoplast]: symbol C00162_a
- Propanoate: symbol C00163_c; in cytosol
- Acetoacetate: symbol C00164_c; in cytosol
- Phenylpyruvate: symbol C00166_c; in cytosol
- UDP-glucuronate: symbol C00167_c; in cytosol
- Carbamoyl phosphate [cytosol]: symbol C00169_c
- Carbamoyl phosphate [apicoplast]: symbol C00169_a
- 5'-Methylthioadenosine: symbol C00170_c; in cytosol
- Cyanide: symbol C00177_m; in mitochondrion
- Agmatine: symbol C00179_c; in cytosol
- L-Valine [cytosol_host]: symbol C00183_out; fixed
- L-Valine [cytosol]: symbol C00183_c
- L-Valine [mitochondrion]: symbol C00183_m
- L-Valine [food_vacuole]: symbol C00183_v
- L-Valine [apicoplast]: symbol C00183_a
- (S)-Lactate [cytosol_host]: symbol C00186_out; fixed
- (S)-Lactate [cytosol]: symbol C00186_c
- Cholesterol [cytosol]: symbol C00187_c
- Cholesterol [cytosol_host]: symbol C00187_out; fixed
- Cholesterol [apicoplast]: symbol C00187_a
- L-Threonine [cytosol_host]: symbol C00188_out; fixed
- L-Threonine [cytosol]: symbol C00188_c
- L-Threonine [mitochondrion]: symbol C00188_m
- L-Threonine [food_vacuole]: symbol C00188_v
- L-Threonine [apicoplast]: symbol C00188_a
- Ethanolamine [cytosol_host]: symbol C00189_out; fixed
- Ethanolamine [cytosol]: symbol C00189_c
- N-Acylsphingosine [cytosol]: symbol C00195_c
- N-Acylsphingosine [mitochondrion]: symbol C00195_m
- N-Acylsphingosine [apicoplast]: symbol C00195_a
- 3-Phospho-D-glycerate: symbol C00197_c; in cytosol
- D-Ribulose 5-phosphate [cytosol]: symbol C00199_c
- D-Ribulose 5-phosphate [cytosol_host]: symbol C00199_out; fixed
- UDP-N-acetyl-D-galactosamine: symbol C00203_c; in cytosol
- dADP [cytosol]: symbol C00206_c
- dADP [mitochondrion]: symbol C00206_m
- dADP [apicoplast]: symbol C00206_a
- Adenosine [cytosol_host]: symbol C00212_out; fixed
- Adenosine [cytosol]: symbol C00212_c
- Sarcosine [cytosol]: symbol C00213_c
- Sarcosine [mitochondrion]: symbol C00213_m
- Thymidine [cytosol]: symbol C00214_c
- Thymidine [cytosol_host]: symbol C00214_out; fixed
- 3-Oxopropanoate: symbol C00222_c; in cytosol
- Acetyl phosphate: symbol C00227_c; in cytosol
- Acyl-carrier protein [cytosol]: symbol C00229_c
- Acyl-carrier protein [cytosol_host]: symbol C00229_out; fixed
- Acyl-carrier protein [mitochondrion]: symbol C00229_m; fixed
- Acyl-carrier protein [apicoplast]: symbol C00229_a; fixed
- D-Xylulose 5-phosphate: symbol C00231_c; in cytosol
- Succinate semialdehyde: symbol C00232_c; in cytosol
- 4-Methyl-2-oxopentanoate [mitochondrion]: symbol C00233_m
- 4-Methyl-2-oxopentanoate [apicoplast]: symbol C00233_a
- 10-Formyltetrahydrofolate: symbol C00234_c; in cytosol
- Dimethylallyl diphosphate [cytosol]: symbol C00235_c
- Dimethylallyl diphosphate [mitochondrion]: symbol C00235_m
- Dimethylallyl diphosphate [apicoplast]: symbol C00235_a
- 3-Phospho-D-glyceroyl phosphate [cytosol]: symbol C00236_c
- 3-Phospho-D-glyceroyl phosphate [mitochondrion]: symbol C00236_m
- CO: symbol C00237_c; in cytosol
- Potassium [cytosol_host]: symbol C00238_out; fixed
- Potassium [cytosol]: symbol C00238_c
- Potassium [apicoplast]: symbol C00238_a
- dCMP: symbol C00239_a; in apicoplast
- Guanine [cytosol_host]: symbol C00242_out; fixed
- Guanine [cytosol]: symbol C00242_c
- Nitrate [cytosol]: symbol C00244_c
- Nitrate [cytosol_host]: symbol C00244_out; fixed
- Nitrate [mitochondrion]: symbol C00244_m
- Lipoamide [cytosol]: symbol C00248_c
- Lipoamide [mitochondrion]: symbol C00248_m
- Hexadecanoic acid [cytosol_host]: symbol C00249_out; fixed
- Hexadecanoic acid [cytosol]: symbol C00249_c
- Hexadecanoic acid [apicoplast]: symbol C00249_a
- Pyridoxal [cytosol]: symbol C00250_c
- Pyridoxal [apicoplast]: symbol C00250_a
- Chorismate: symbol C00251_c; in cytosol
- Nicotinate [cytosol_host]: symbol C00253_out; fixed
- Nicotinate [cytosol]: symbol C00253_c
- Riboflavin [cytosol_host]: symbol C00255_out; fixed
- Riboflavin [cytosol]: symbol C00255_c
- Riboflavin [apicoplast]: symbol C00255_a
- (R)-Lactate [cytosol_host]: symbol C00256_out; fixed
- (R)-Lactate [cytosol]: symbol C00256_c
- (R)-Lactate [mitochondrion]: symbol C00256_m
- D-Gluconic acid [cytosol]: symbol C00257_c
- D-Gluconic acid [cytosol_host]: symbol C00257_out; fixed
- Hypoxanthine [cytosol_host]: symbol C00262_out; fixed
- Hypoxanthine [cytosol]: symbol C00262_c
- Glycolaldehyde: symbol C00266_c; in cytosol
- CDP-diacylglycerol [cytosol]: symbol C00269_c
- CDP-diacylglycerol [mitochondrion]: symbol C00269_m
- CDP-diacylglycerol [apicoplast]: symbol C00269_a
- N-Acetylneuraminate: symbol C00270_c; in cytosol
- D-Mannose 6-phosphate: symbol C00275_c; in cytosol
- D-Erythrose 4-phosphate [cytosol]: symbol C00279_c
- D-Erythrose 4-phosphate [cytosol_host]: symbol C00279_out; fixed
- Hydrogen: symbol C00282_c; in cytosol
- dGTP [cytosol]: symbol C00286_c
- dGTP [mitochondrion]: symbol C00286_m
- dGTP [nucleus]: symbol C00286_n
- dGTP [apicoplast]: symbol C00286_a
- HCO3- [cytosol_host]: symbol C00288_out; fixed
- HCO3- [cytosol]: symbol C00288_c
- HCO3- [apicoplast]: symbol C00288_a
- Inosine [cytosol_host]: symbol C00294_out; fixed
- Inosine [cytosol]: symbol C00294_c
- Orotate [cytosol]: symbol C00295_c
- Orotate [mitochondrion]: symbol C00295_m
- Uridine [cytosol]: symbol C00299_c
- Uridine [cytosol_host]: symbol C00299_out; fixed
- ADP-ribose: symbol C00301_c; in cytosol
- Magnesium [cytosol_host]: symbol C00305_out; fixed
- Magnesium [cytosol]: symbol C00305_c
- Magnesium [food_vacuole]: symbol C00305_v
- Magnesium [apicoplast]: symbol C00305_a
- CDP-choline: symbol C00307_c; in cytosol
- Canavanine: symbol C00308_c; in cytosol
- Isocitrate: symbol C00311_m; in mitochondrion
- Pyridoxine [cytosol]: symbol C00314_c
- Pyridoxine [cytosol_host]: symbol C00314_out; fixed
- Spermidine [cytosol_host]: symbol C00315_out; fixed
- Spermidine [cytosol]: symbol C00315_c
- Tripeptide [cytosol]: symbol C00316_c
- Tripeptide [endoplasmic_reticulum]: symbol C00316_er
- Tripeptide [golgi]: symbol C00316_g
- Tripeptide [apicoplast]: symbol C00316_a
- Sphingosine: symbol C00319_c; in cytosol
- Thiosulfate: symbol C00320_m; in mitochondrion
- 2-Oxoadipate: symbol C00322_m; in mitochondrion
- GDP-L-fucose: symbol C00325_c; in cytosol
- L-Citrulline [cytosol]: symbol C00327_c
- L-Citrulline [mitochondrion]: symbol C00327_m
- L-Citrulline [cytosol_host]: symbol C00327_out; fixed
- L-Citrulline [apicoplast]: symbol C00327_a
- D-Glucosamine: symbol C00329_c; in cytosol
- Acetoacetyl-CoA [cytosol]: symbol C00332_c
- Acetoacetyl-CoA [mitochondrion]: symbol C00332_m
- 4-Aminobutanoate: symbol C00334_c; in cytosol
- (S)-Dihydroorotate [cytosol]: symbol C00337_c
- (S)-Dihydroorotate [mitochondrion]: symbol C00337_m
- (S)-Dihydroorotate [cytosol_host]: symbol C00337_out; fixed
- Reduced rubredoxin: symbol C00340_c; in cytosol
- Geranyl diphosphate: symbol C00341_c; in cytosol
- Thioredoxin [cytosol]: symbol C00342_c
- Thioredoxin [mitochondrion]: symbol C00342_m
- Thioredoxin [nucleus]: symbol C00342_n
- Thioredoxin [apicoplast]: symbol C00342_a
- Oxidized thioredoxin [cytosol]: symbol C00343_c
- Oxidized thioredoxin [mitochondrion]: symbol C00343_m
- Oxidized thioredoxin [nucleus]: symbol C00343_n
- Oxidized thioredoxin [apicoplast]: symbol C00343_a
- Phosphatidylglycerol [cytosol]: symbol C00344_c
- Phosphatidylglycerol [mitochondrion]: symbol C00344_m
- 6-Phospho-D-gluconate: symbol C00345_c; in cytosol
- Ethanolamine phosphate: symbol C00346_c; in cytosol
- Phosphatidylethanolamine [cytosol_host]: symbol C00350_out; fixed
- Phosphatidylethanolamine [cytosol]: symbol C00350_c
- Phosphatidylethanolamine [endoplasmic_reticulum]: symbol C00350_er
- Phosphatidylethanolamine [apicoplast]: symbol C00350_a
- D-Glucosamine 6-phosphate [cytosol]: symbol C00352_c
- D-Glucosamine 6-phosphate [apicoplast]: symbol C00352_a
- Geranylgeranyl diphosphate [cytosol]: symbol C00353_c
- Geranylgeranyl diphosphate [mitochondrion]: symbol C00353_m
- Geranylgeranyl diphosphate [apicoplast]: symbol C00353_a
- D-Fructose 1,6-bisphosphate: symbol C00354_c; in cytosol
- N-Acetyl-D-glucosamine 6-phosphate: symbol C00357_c; in cytosol
- dAMP [cytosol]: symbol C00360_c
- dAMP [mitochondrion]: symbol C00360_m
- dGDP [cytosol]: symbol C00361_c
- dGDP [apicoplast]: symbol C00361_a
- dGMP: symbol C00362_c; in cytosol
- dTDP [cytosol]: symbol C00363_c
- dTDP [mitochondrion]: symbol C00363_m
- dTDP [apicoplast]: symbol C00363_a
- dTMP [cytosol]: symbol C00364_c
- dTMP [apicoplast]: symbol C00364_a
- dUMP [cytosol]: symbol C00365_c
- dUMP [apicoplast]: symbol C00365_a
- Sterol [cytosol]: symbol C00370_c
- Sterol [cytosol_host]: symbol C00370_out; fixed
- Sterol [food_vacuole]: symbol C00370_v
- Sterol [apicoplast]: symbol C00370_a
- Thiamin [cytosol_host]: symbol C00378_out; fixed
- Thiamin [cytosol]: symbol C00378_c